bach1b (ZFIN:ZDB-GENE-050522-220)
Organism: Danio rerio
Type: Gene Ontology causal activity model

Annotated activities:
- bach1b acts causally upstream of or within regulation of DNA-templated transcription [PMID 24652768]
- bach1b has transcription cis-regulatory region binding [PMID 24652768]